# TM9SF4
Type: protein
Organism: Homo sapiens
Identifier: Q92544
Protein name: Transmembrane 9 superfamily member 4

Curated causal relations that act on it:
HIF1A (Hypoxia-inducible factor 1-alpha) represses the expression of TM9SF4 by transcriptional regulation.
  Evidence (PMID 25961573; Homo sapiens, acute myeloid leukemia cell): Here, we investigated the impact of hypoxia on TM9SF4 expression in leukemic cells and identified TM9SF4 as a direct target of HIF-1α, downregulated in these cells by hypoxia. Then, we found that the hypoxia-mediated downregulation of TM9SF4 expression is associated with a decrease of cell adhesion of leukemic cells to fibronectin, thus demonstrating that human TM9SF4 is a new molecule involved in leukemic cell adhesion.